Organism: Bifidobacterium breve DSM 20213
Source: RegPrecise 3
Regulator type: Transcription factor
Size: 3 genes in 1 operons
Method: comparative genomics reconstruction; positions are relative to the first gene's start codon

Regulated operons:
- BIFBRE_02141-BIFBRE_02142-BIFBRE_02143. Site: TTATCTTAACGATACGATAT at -81 (score 6.2). Genes: BIFBRE_02141: ABC-type transport system, substrate-binding component; BIFBRE_02142: ABC-type transport system, permease component; BIFBRE_02143: ABC-type transport system, permease component.

Regulon: BDP_2111 regulon
Biological process: Carbohydrate metabolism
Regulator family: LacI
Regulator locus tag: BIFBRE_02138
Regulog: BDP_2111 - Bifidobacteriaceae
